A mathematical model

Compartments: ethiopia (size 1)

Species
- Sus_hcw: initial 0
- Exp_hcw: initial 0
- Infc_hcw: initial 0
- Rec_hcw: initial 0
- Sus_com: initial 0
- Exp_com: initial 0
- Infc_com: initial 0
- Rec_com: initial 0

Reactions
1. infection_hcw: Exp_hcw => Infc_hcw
   rate = 1 / kappa_inverse * Exp_hcw
2. recovery_hcw: Infc_hcw => Rec_hcw
   rate = 1 / gamma_inverse * Infc_hcw
3. infection_com: Exp_com => Infc_com
   rate = 1 / kappa_inverse * Exp_com
4. recovery_com: Infc_com => Rec_com
   rate = 1 / gamma_inverse * Infc_com
5. exposure_hcw: Sus_hcw => Exp_hcw
   modifiers: Sus_hcw, Infc_hcw (raises the rate), Exp_hcw, Rec_hcw (lowers the rate), Sus_com (lowers the rate), Infc_com (raises the rate), Exp_com (lowers the rate), Rec_com (lowers the rate)
   rate = beta_0 * (alpha_0 * Infc_com + Infc_hcw) / (Sus_hcw + Exp_hcw + Infc_hcw + Rec_hcw + Sus_com + Exp_com + Infc_com + Rec_com) * Sus_hcw
6. exposure_com: Sus_com => Exp_com
   modifiers: Sus_hcw (lowers the rate), Infc_hcw (raises the rate), Exp_hcw (lowers the rate), Rec_hcw (lowers the rate), Sus_com, Infc_com (raises the rate), Exp_com, Rec_com (lowers the rate)
   rate = beta_0 * (Infc_com + Infc_hcw) / (Sus_hcw + Exp_hcw + Infc_hcw + Rec_hcw + Sus_com + Exp_com + Infc_com + Rec_com) * Sus_com

Parameters
beta_0 = 0.13; kappa_inverse = 2.77778; I_0 = 10; gamma_inverse = 10; alpha_0 = 2

Initial assignments
- Sus_hcw = 510
- Sus_com = 100000
- Infc_com = I_0

This is Model-based prediction of SARS-CoV-2 in Ethiopia: Extended SEIR model (BioModels MODEL2212310001).



One of three models used to describe dynamics of COVID-19 spread in Ethiopia. Here the two investigated population groups healthcare workers and community members are modeled as separate but interacting groups. Results are published in https://www.thelancet.com/journals/langlo/article/PIIS2214-109X(21)00386-7/fulltext